A KEGG ortholog group

## Functional classification
KEGG Orthology (KO) > Brite Hierarchies > Protein families: genetic information processing > Transfer RNA biogenesis
Transfer RNA biogenesis > Prokaryotic type > Aminoacyl-tRNA synthetases (AARSs) > Trans-editing factors

This ortholog is Ala-tRNA(Pro) deacylase.
KEGG ortholog K19055
Symbol: prdX, proX
EC: 3.1.1.-

## Genes in model organisms
Escherichia coli K-12 MG1655: yeaK
Pseudomonas aeruginosa PAO1: PA1841

## Cross-references
COG: COG2606
GO: 0043906

## References
Ahel I et al. Trans-editing of mischarged tRNAs. Proc Natl Acad Sci U S A 100:15422-7 (2003) PMID:14663147
